Compound: Isostrychnine
KEGG compound C22928

Reactions
* Prestrychnine <=> Isostrychnine + CO2 + H2O (R13337)

Pathways
* Indole alkaloid biosynthesis (map00901)
